A pathway in Mus musculus.


Also drawn, without a connecting line: Vomeronasal receptors (V1R & V3R) (V1rc9, V1rd4 (Vmn1r58), V1rc1 (Vmn1r10), V1rc6 (Vmn1r15), V1ra3 (Vmn1r48), V1rd14 (Vmn1r148), V1rd2 (Vmn1r62), V1rc4 (Vmn1r-ps8), V1rc2 (Vmn1r29), V1rb3 (Vmn1r53), V1ra4 (Vmn1r47), V1ra7 (Vmn1r52), V1rc7 (Vmn1r14), V1rc5 (Vmn1r13), V1rd3 (Vmn1r56), V1ra9 (Vmn1r54), V1rb4 (Vmn1r44), V1rb7 (Vmn1r40), V1rd6 (Vmn1r65), V1rb8 (Vmn1r46), V1rb2 (Vmn1r49), V1rd7 (Vmn1r171), V1rc3 (Vmn1r11), V1ra1 (Vmn1r51), V1rb9 (Vmn1r41), V1rd9 (Vmn1r172), V1rd1 (Vmn1r63), V1ra8, V1ra6 (Vmn1r42), V1rb1 (Vmn1r50), V1ra5 (Vmn1r43), V1rb6, V1rc8 (Vmn1r25), V1ra2 (Vmn1r45)); Putative / unclassified GPCRs (Celsr1, Gpr132, Mrgprh, Ltb4r2, Gpr115 (Adgrf4), Drd2, Gpr84, Celsr2, Gpr73 (Prokr1), Olfr154 (Or5g26), Grca (Gpr162), Gpr143, Gpr146, Gpr88, Cysltr1, Gpr56 (Adgrg1), Dfy (Ackr1), Xcr1); Other chemokine receptors (Gpr2 (Ccr10), Ccr7); Fragments (Q9JM27, Q9JM30, Olfr44 (Or8g20), Gpr83, Olfr30 (Or2z2), Olfr394 (Or1e34), Q9JM42, Htr1a, Calcr, Q9JM36, Olfr56 (Or2v1), Gpr37l1, Q9JM21, Trhr2, Q9JM25, Q9ERX4, Olfr18 (Or7e178), Q9ESG1_MOUSE (Or8k27), Adora3, Ednra, Olfr1355 (Or7a39), Celsr3, Olfr25 (Or8c9), Q9JM34, Olfr20 (Or1e1), Q9JM24, Oprk1, Q9JM39, V2r6 (Vmn2r107), Q9JM17, Pthr2 (Pth2r), Q9JM31, Olfr23 (Or1e17), Olfr54 (Or1x2), Olfr50 (Or1j21), Adrb1, Olfr53 (Or13a20), Fzd9, Olfr11 (Or2b6), Olfr45 (Or13a17), Olfr4 (Or4), Q9JHH0, Olfr24 (Or1m1), Oprm1, Olfr12 (Or9s13), Olfr701 (Or2ag2b), Olfr22-ps1 (Or1e1b), Q9JM33, Olfr26 (Or8d1), Olfr60 (Or13a27), Olfr59 (Or1p1), Olfr6 (Or6b9), Q9JM19, Olfr1353 (Or7a37), Fzd5, Grm1, Olfr62 (Or13p10), Q9EPY6, Q9JM22, Olfr1 (Or1e16), Gpr7 (Npbwr1), Adora1, 6530406P05Rik (Gpr165), V2r3 (Vmn2r88), Olfr395 (Or1e35), Q9EPY8, Olfr19 (Or7a40), Olfr410 (Or3a1), Olfr52 (Or8u8), Olfr8 (Or7a42), Tacr3, Olfr5 (Or6z7), Cnr1, Olfr402 (Or3a1c), Mc4r, Adrb2, Sstr5, Htr1da, Irx6, Olfr33 (Or51a39), Cd97 (Adgre5), Olfr2 (Or6a2), Opn1lw (Opn1mw), Drd1a, Olfr13 (Or2a7), Olfr31 (Or2t1), Htr1d, Fzd7, Olfr382 (Or1e23), Olfr61 (Or13a28), Gpr34, Q9JM18, V2r5 (Vmn2r32), Rrh, Olfr42 (Or2w1), Oprl1, Olfr9 (Or10p22), Olfr57 (Or7a41), Edg1 (S1pr1), Olfr586 (Or51a5), Gprc2a-rs1 (Vmn2r-ps57), Edg5 (S1pr2), Fzd2, Q9JM23, Q9JHK3, Drd5, Tas1r1, Gprc2a-rs3 (Vmn2r60), Gabbr1, Q9JM29, Gprc2a-rs2 (Vmn2r61), Olfr412 (Or1d2), Q9EPV2, Olfr3 (Or1j1), Casr, Q9JM37, Q9WU87_MOUSE (Or11g2), Q9ERX6, Olfr161 (Or1f19), Ghsr, Olfr403 (Or1a1), Q9ERW4, Olfr55 (Or10h1b), Olfr28, Q9ERX0, Olfr48 (Or4c58), Olfr32 (Or4b1d), Q9ESF9 (Or6c6c), Olfr46 (Or13a18), V2r7 (Vmn2r104), Q9JM41, Olfr7 (Or7a), Olfr51 (Or1ad8), Q9ERY2, Olfr43 (Or1a1b), Vipr1, Olfr58 (Or7e165), Fzd1, Q9ERY7, Olfr397 (Or1e1f), Olfr29-ps1 (Or13c7e), Olfr138 (Or2n1e), Olfr642 (Or51a10), Q9JM40, Q9ERY0, Olfr27 (Or8g19), Htr1db, Mtnr1b, Edg8 (S1pr5), Q9JM28, Gpr39, Olfr47 (Or2a57), Q9JM26, Q61071, Olfr10 (Or2y1b)); Smo

Genes and proteins (209): Q9JM27, Smo, V1rc9, Q9JM30, Celsr1, Or8g20, Vmn1r58, Gpr83, Or2z2, Or1e34, Q9JM42, Htr1a, Calcr, Gpr132, Q9JM36, Or2v1, Gpr37l1, Mrgprh, Q9JM21, Trhr2, Vmn1r10, Q9JM25, Q9ERX4, Or7e178, Or8k27, Vmn1r15, Adora3, Ednra, Or7a39, Celsr3, Vmn1r48, Or8c9, Q9JM34, Or1e1, Q9JM24, Oprk1, Q9JM39, Vmn2r107, Q9JM17, Ltb4r2, Pth2r, Q9JM31, Or1e17, Or1x2, Vmn1r148, Or1j21, Adrb1, Or13a20, Fzd9, Or2b6, Adgrf4, Or13a17, Or4, Q9JHH0, Vmn1r62, Or1m1, Vmn1r-ps8, Vmn1r29, Oprm1, Or9s13, Vmn1r53, Or2ag2b, Or1e1b, Vmn1r47, Q9JM33, Or8d1, Or13a27, Or1p1, Drd2, Or6b9, Gpr84, Q9JM19, Or7a37, Fzd5, Celsr2, Grm1, Or13p10, Vmn1r52, Q9EPY6, Q9JM22, Or1e16, Npbwr1, Vmn1r14, Prokr1, Adora1, Gpr165, Vmn1r13, Or5g26, Gpr162, Vmn2r88, Or1e35, Q9EPY8, Or7a40, Or3a1, Or8u8, Or7a42, Tacr3, Or6z7, Cnr1, Or3a1c, Gpr143, Mc4r, Adrb2, Vmn1r56, Gpr146, Gpr88, Sstr5, Htr1da, Irx6, Or51a39, Adgre5, Or6a2, Vmn1r54, Opn1mw, Drd1, Ccr10, Cysltr1, Or2a7, Vmn1r44, Or2t1, Htr1d, Fzd7, Or1e23, Or13a28, Adgrg1, Gpr34, Q9JM18, Vmn1r40, Ackr1, Vmn1r65, Vmn2r32, Rrh, Or2w1, Oprl1, Or10p22, Or7a41, S1pr1, Or51a5, Vmn2r-ps57, S1pr2, Fzd2, Q9JM23, Q9JHK3, Drd5, Vmn1r46, Tas1r1, Vmn1r49, Vmn2r60, Gabbr1, Q9JM29, Vmn2r61, Vmn1r171, Vmn1r11, Or1d2, Q9EPV2, Or1j1, Casr, Q9JM37, Vmn1r51, Or11g2, Q9ERX6, Or1f19, Ghsr, Or1a1, Q9ERW4, Or10h1b, Vmn1r41, Olfr28, Vmn1r172, Q9ERX0, Or4c58, Or4b1d, Or6c6c, Or13a18, Vmn1r63, Vmn2r104, Q9JM41, Or7a, Or1ad8, Q9ERY2, Or1a1b, Vipr1, V1ra8, Or7e165, Vmn1r42, Fzd1, Q9ERY7, Vmn1r50, Vmn1r43, Or1e1f, V1rb6, Or13c7e, Or2n1e, Or51a10, Q9JM40, Q9ERY0, Or8g19, Vmn1r25, Mtnr1b, S1pr5, Q9JM28, Vmn1r45, Xcr1, Gpr39, Or2a57, Q9JM26, Q61071, Ccr7, Or2y1b

This is the pathway: GPCRs, other
Organism: Mus musculus. WikiPathways WP41.
Classified as: G protein mediated signaling pathway

This pathway was created using the GPCRDB (Horn et al., 1998). The groupings are based on the GPCR phylogenetic tree available from the GPCRDB and the training sets used by Karchin et al. (Bioinformatics, 2002, pg. 147-159). The labels indicate children and grandchildren of the various classes of GPCRs as described by these references.

Diagram labels: Smoothened
References:
- Karchin R et al. (2002) Classifying G-protein coupled receptors with support vector machines Bioinformatics. PMID 11836223
- Horn F et al. (1998) GPCRDB: an information system for G protein-coupled receptors Nucleic Acids Research. PMID 9399852